parathyroid hormone-related hormone
KEGG ortholog K22608
Symbol: PTHLH, PTHRP

## Pathways
* Hormone signaling (map04081)
* Parathyroid hormone synthesis, secretion and action (map04928)

## Diseases
* Brachydactyly (H00482)

## Functional classification
* KEGG Orthology (KO) > Brite Hierarchies > Protein families: signaling and cellular processes > Cytokines and neuropeptides
* Cytokines and neuropeptides > Neuropeptides > Neuropeptides (GPCR binding)

## Genes in model organisms
* Homo sapiens (human): PTHLH
* Mus musculus (house mouse): Pthlh
* Rattus norvegicus (rat): Pthlh
* Danio rerio (zebrafish): pth4, pthlha, pthlhb

## References
* Mangin M et al. Identification of a cDNA encoding a parathyroid hormone-like peptide from a human tumor associated with humoral hypercalcemia of malignancy. Proc Natl Acad Sci U S A 85:597-601 (1988) PMID:2829195
